Pathway figure: The selective infection of tumor cells by oncolytic viruses
Paper: Oncolytic Viral Therapy for Mesothelioma. Daniel F. Pease, et al. Front Oncol. 2017;7:179. PMC5573749, F2

Caption: The selective infection of tumor cells by oncolytic viruses. In the normal cell, the response to viral infection involves activation of the type 1 interferon (IFN) and protein kinase R (PKR) pathways, resulting in upregulation of eIF2α and inhibition of viral protein synthesis. The p53 and Rb pathways are also activated. Wild-type viruses are able to inhibit various steps of the antiviral response to allow ongoing replication. For example, the herpes simplex virus (HSV) gene ICP34.5 blocks PKR signaling, and the adenovirus genes E1A and E1B inactivate Rb and p53, respectively. The tumor cell may have a number of acquired defects that allow for preferential infection by oncolytic viruses. An increased expression of cell surface proteins facilitates viral entry, such as herpesvirus entry mediator for HSV type 1 (HSV-1) and CD46 for measles virus. Defective IFN and PKR pathways lead to unimpeded viral protein synthesis. Upregulation of RAS in tumor cells results in PKR pathway inhibition. Modification of viruses can further drive tropism and minimize infection of normal cells. Deletion of the HSV gene ICP34.5 renders the virus unable to inhibit PKR in healthy cells and drives infection toward PKR-deficient tumor cells. Similarly, deletion of the adenovirus E1A or E1B genes leads to preferential infection of p53- and Rb-deficient tumor cells.
